Possible Homo sapiens genes, matched automatically to the figure's text: LAT, OAP, OTP, RHO, CAD, ADA
Possible Mus musculus genes, matched automatically to the figure's text: ras, Lat, Rep1, Otp, Rho, Cad, Ada

Caption: The diagram of has04015: Rap1 signaling pathway. The pertinent proteins have been marked by red color on the plot. RIC8B can enhance activation of adenylyl cyclase (AC) via Gs. This process will trigger EPAC to promote Rap1-GDP converting into Rap1-GTP. SIPA1L3, which has an N-terminal Rap-GAP domain (Rap-GTPase activating domain), can promote the transforming of Rap1-GTP to Rap1-GDP. This process will inhibit Rap1 signaling pathway. FGD6 which includes six Rho GEFs activating Rho proteins can activate CDC42.
Paper: Identifying the potential regulators of neutrophils recruitment in hepatocellular carcinoma using bioinformatics method. Mingyuan Luan, et al. Transl Cancer Res. 2021 Feb;10(2):724-737. PMC8798716, F9
Pathway figure: Identifying the potential regulators of neutrophils recruitment in hepatocellular carcinoma using bioinformatics method
